Text mining of the figure suggests these Drosophila melanogaster genes: shep, brat, Dad, Myc

Caption: Diagram of shep-dependent genetic network of neuronal remodeling. Novel negative genetic interactions identified in our study (red) in the context of known remodeling factors (black). Myc and brat rescue morphological defects in loss-of-shep BSEG and BAG neurons, respectively, whereas components of BMP signaling pathway affect remodeling of both bursicon neuron populations.
Paper: Shep regulates Drosophila neuronal remodeling by controlling transcription of its chromatin targets. Dahong Chen, et al. Development. 2018 Jan 1;145(1):dev154047. PMC5825876, F6
Pathway figure: Diagram of shep-dependent genetic network of neuronal remodeling
